RALB: innate immunity interactions
Curated in InnateDB. Organism: Homo sapiens.

EXOC2 physically interacts with RALB (physical interaction). pull down, epithelial cell, mammary epithelium, PMID 17018283; two hybrid, PMID 14525976; two hybrid, PMID 24056301